Organism: Homo sapiens
Source: CellChatDB v2

Ligand -> receptor pairs (+ joins subunits):
JAM2 -> ITGA3+ITGB1 (cell-cell contact; PMID 12070135)
JAM2 -> ITGAV+ITGB1 (cell-cell contact; KEGG: hsa04514)
JAM3 -> ITGAM+ITGB2 (cell-cell contact; KEGG: hsa04514; PMID 16118203)
F11R -> ITGAL+ITGB2 (cell-cell contact; PMID 11812992)
JAM2 -> JAM3 (cell-cell contact; PMID 11590146)
F11R -> F11R (cell-cell contact; KEGG: hsa04514)
JAM2 -> F11R (cell-cell contact; KEGG: hsa04514)
JAM2 -> JAM2 (cell-cell contact; KEGG: hsa04514)
JAM3 -> F11R (cell-cell contact; KEGG: hsa04514)
JAM3 -> JAM3 (cell-cell contact; KEGG: hsa04514)

Ligand-side genes: F11R (Junctional adhesion molecule A); JAM2 (Junctional adhesion molecule B); JAM3 (Junctional adhesion molecule C)
Receptor genes: F11R (Junctional adhesion molecule A); ITGA3 (Integrin alpha-3); ITGAL (Integrin alpha-L); ITGAM (Integrin alpha-M); ITGAV (Integrin alpha-V); ITGB1 (Integrin beta-1); ITGB2 (Integrin beta-2); JAM2 (Junctional adhesion molecule B); JAM3 (Junctional adhesion molecule C)

Signalling family: JAM signalling